Organism: Aliivibrio salmonicida (strain LFI1238) (Vibrio salmonicida (strain LFI1238))

Sub-pathway: phosphatidylethanolamine from CDP-diacylglycerol
Step 2 of 2: Phosphatidylserine decarboxylase proenzyme, gene psd (VSAL_I2785), UniProt B6EMR5, EC 4.1.1.65
  a 1,2-diacyl-sn-glycero-3-phospho-L-serine + H(+) = a 1,2-diacyl-sn-glycero-3-phosphoethanolamine + CO2 [RHEA:20828]
  Cofactors: pyruvate
  Location: Cell membrane; Peripheral membrane protein
  Function: Catalyzes the formation of phosphatidylethanolamine (PtdEtn) from phosphatidylserine (PtdSer).
  Evidence for the pathway: by sequence model

Pathway: phosphatidylethanolamine biosynthesis (phospholipid metabolism) in Aliivibrio salmonicida (strain LFI1238) (Vibrio salmonicida (strain LFI1238)).
